Organism: Homo sapiens
EC: 7.2.2.10
Location: Golgi apparatus membrane; Multi-pass membrane protein
General function: Involved in ATP binding
Specific function: This magnesium-dependent enzyme catalyzes the hydrolysis of ATP coupled with the transport of the calcium.
Domains: Hydrolase (PF00702), E1-E2_ATPase (PF00122), Cation_ATPase_C (PF00689), Cation_ATPase_N (PF00690)

Associated metabolites
Calcium (PMID 9787799, 20573858); Magnesium; Adenosine triphosphate; ADP; Phosphate; Water; Enflurane (PMID 17139284, 17016423, 7873420, 8214757); Isoflurane (PMID 17139284, 17016423, 8214757); Methoxyflurane (PMID 17139284, 17016423, 7499320); Trifluoroacetic acid (PMID 17139284, 17016423); Desflurane (PMID 17139284, 17016423); Sevoflurane (PMID 17139284, 17016423)

Gene Ontology
Biological process: epidermis development; ATP biosynthetic process; cellular calcium ion homeostasis; actin cytoskeleton reorganization; calcium-dependent cell-cell adhesion; cellular manganese ion homeostasis; Golgi calcium ion homeostasis; Golgi calcium ion transport; positive regulation of I-kappaB kinase/NF-kappaB cascade
Cellular component: integral to membrane; Golgi membrane; Golgi apparatus; trans-Golgi network
Component: cell part; membrane; membrane part; intrinsic to membrane; integral to membrane
Function: binding; catalytic activity; hydrolase activity; nucleoside binding; purine nucleoside binding; adenyl nucleotide binding; adenyl ribonucleotide binding; atp binding; transporter activity; hydrolase activity, acting on acid anhydrides; transmembrane transporter activity; substrate-specific transmembrane transporter activity; ion transmembrane transporter activity; cation transmembrane transporter activity; inorganic cation transmembrane transporter activity; atpase activity, coupled to transmembrane movement of ions; atpase activity, coupled to transmembrane movement of ions, phosphorylative mechanism; hydrolase activity, acting on acid anhydrides, catalyzing transmembrane movement of substances; di-, tri-valent inorganic cation transmembrane transporter activity; calcium ion transmembrane transporter activity; calcium-transporting atpase activity
Molecular function: metal ion binding; ATP binding; calcium ion binding; manganese ion binding; signal transducer activity; calcium-transporting ATPase activity; manganese-transporting ATPase activity
Process: metabolic process; nitrogen compound metabolic process; cellular nitrogen compound metabolic process; nucleobase, nucleoside, nucleotide and nucleic acid metabolic process; nucleobase, nucleoside and nucleotide metabolic process; nucleoside phosphate metabolic process; nucleotide metabolic process; purine nucleotide metabolic process; purine nucleotide biosynthetic process; purine nucleoside triphosphate biosynthetic process; purine ribonucleoside triphosphate biosynthetic process; establishment of localization; transport; ion transport; cation transport; atp biosynthetic process; di-, tri-valent inorganic cation transport; divalent metal ion transport; calcium ion transport

References
PMID 14702039, PMID 15489334, PMID 10718198, PMID 11124703, PMID 10615129, PMID 10767338, PMID 12707275, PMID 11841554, PMID 11874499

Protein: Calcium-transporting ATPase type 2C member 1 (gene ATP2C1, UniProt P98194, HMDBP01395, locus 3q22.1); also called ATP-dependent Ca(2+) pump PMR1, ATPase 2C1